Genome-scale metabolic model of Staphylococcus epidermidis ATCC 12228 (BioModels MODEL2012220002): genome-scale metabolic model of Staphylococcus epidermidis ATCC 12228
iSep23: Genome-scale metabolic model of Staphylococcus epidermidis ATCC 12228

The model has 1415 reactions, 1051 metabolites and 783 genes. Metabolites by compartment: cytosol 765, extracellular space 169, periplasm 117.

Subsystems (reactions, genes):
- Reactions with no subsystem: 593, 217
- sep01100: 537, 462
- sep01110: 274, 252
- Exchange and demand reactions: 169, 0
- sep01240: 145, 121
- sep01120: 124, 147
- sep01230: 96, 100
- sep00230: 83, 60
- sep01200: 65, 79
- sep00240: 62, 31
- sep02010: 61, 80
- sep01212: 37, 21
- sep00620: 37, 45
- sep02020: 34, 32
- sep00780: 31, 15
- sep00630: 30, 26
- sep00061: 30, 19
- sep00260: 27, 35
- sep00010: 25, 42
- sep01210: 25, 21
- sep00650: 23, 20
- sep00561: 22, 14
- sep00790: 22, 22
- sep00730: 22, 19
- sep00270: 22, 21
- sep00550: 22, 16
- sep01501: 21, 16
- sep00250: 21, 21
- sep00970: 21, 22
- sep00770: 20, 18
- sep00280: 19, 17
- sep00400: 19, 18
- sep00030: 19, 17
- sep00640: 18, 28
- sep00520: 18, 21
- sep00020: 18, 27
- sep00670: 18, 13
- sep00900: 16, 10
- sep00380: 15, 13
- sep00220: 15, 25
- sep00290: 15, 10
- sep00920: 15, 15
- sep00310: 14, 13
- sep04122: 14, 13
- sep00450: 14, 15
- sep00564: 14, 12
- sep00760: 14, 6
- sep00340: 13, 12
- sep01250: 13, 13
- sep00740: 12, 9
- sep02024: 11, 20
- sep00052: 11, 11
- sep00071: 11, 7
- sep00330: 11, 11
- sep00500: 11, 13
- sep00680: 10, 15
- sep00300: 10, 12
- sep00910: 10, 12
- sep01503: 10, 9
- sep00190: 10, 18
- sep00362: 9, 3
- sep01502: 9, 6
- sep00130: 9, 8
- sep00860: 9, 11
- sep02060: 8, 12
- sep00660: 8, 9
- sep00480: 8, 9
- sep00430: 7, 5
- sep00470: 7, 10
- sep00051: 7, 11
- sep00360: 6, 3
- sep00261: 6, 7
- sep00040: 6, 5
- sep00350: 5, 3
- sep01220: 4, 3
- sep00410: 4, 5
- sep00625: 4, 5
- sep00627: 4, 4
- sep00460: 4, 3
- sep03018: 4, 9
- sep00541: 4, 4
- sep00401: 4, 2
- sep00750: 4, 4
- sep00521: 3, 4
- sep00621: 2, 1
- sep00622: 2, 1
- sep00626: 2, 2
- sep03430: 2, 2
- sep00785: 2, 2
- sep00562: 2, 3
- sep03420: 2, 5
- sep00590: 1, 2
- sep00999: 1, 1
- sep03030: 1, 1
- sep03410: 1, 1
- sep02040: 1, 4

Biomass reaction Growth: 0.000215957 10-Formyltetrahydrofolate + 0.497466 L-Alanine + 0.000215957 S-Adenosyl-L-methionine + 0.286451 L-Arginine + 0.233442 L-Asparagine + 0.233442 L-Aspartate + 52.4155 ATP + 0.00504062 Calcium + 0.00504062 Chloride + 0.000557809 Coenzyme A + 9.68419e-05 Co2+ + 0.129292 CTP + 0.000686609 Cu2+ + 0.0886878 L-Cysteine + 0.0253397 DATP + 0.0261638 DCTP + 0.0261638 DGTP + 0.0253397 DTTP + 0.000215957 Flavin adenine dinucleotide oxidized + 0.00650293 Fe2+ + 0.00756142 Fe3+ + 0.254849 L-Glutamine + 0.254849 L-Glutamate + 0.59329 Glycine + 0.208303 GTP + 47.0666 H2O + 0.0917461 L-Histidine + 0.281354 L-Isoleucine + 0.189029 Potassium + 0.436303 L-Leucine + 0.332324 L-Lysine + 0.148832 L-Methionine + 0.00840103 Magnesium + 0.000215957 5,10-Methylenetetrahydrofolate + 0.000669178 Mn2+ + 9.68419e-05 Menaquinol 8 + 0.00177318 Nicotinamide adenine dinucleotide + 0.000432883 Nicotinamide adenine dinucleotide phosphate + 0.179414 L-Phenylalanine + 0.214074 L-Proline + 0.000215957 Pyridoxal 5'-phosphate + 0.000215957 Riboflavin + 0.208977 L-Serine + 0.004201 Sulfate + 0.000215957 5,6,7,8-Tetrahydrofolate + 0.000215957 Thiamine diphosphate + 0.245675 L-Threonine + 0.0550478 L-Tryptophan + 0.133541 L-Tyrosine + 0.0968419 Undecaprenyl-diphospho-N-acetylmuramoyl-(N-acetylglucosamine)-L-ala-D-glu-meso-2,6-diaminopimeloyl-D-ala-D-ala + 0.139553 UTP + 0.409798 L-Valine + 0.000330231 Zinc => 52.2462 ADP + 52.2462 H+ + 52.242 Phosphate + 0.749462 Diphosphate